A KEGG ortholog group

Pathways
- Cationic antimicrobial peptide (CAMP) resistance (map01503)

The ortholog described above: gingipain R
KEGG ortholog K08589
Symbol: rgpA_B
EC: 3.4.22.37
